BCKDHA (Homo sapiens): relations recorded in HumanCyc
The pairs below are inferred automatically from reactions and complexes. Any citations are for those, not for the pair itself.

BCKDHA catalyses a step that follows the step catalysed by AANAT [PMID 2365818, 3718468, 9621512, 10722724, 13084583]; ABHD5 [PMID 2365818, 3718468, 9621512]; ACAA1 [PMID 2365818, 3718468, 9621512]; ACOT1 [PMID 2365818, 3718468, 9621512, 16940157]; ACOT12 [PMID 2365818, 3718468, 9621512]; ACOT2 [PMID 1429740, 2188967, 2365818, 2914958, 3718468, 7918575 and 19 more]; ACOT4 [PMID 2365818, 3718468, 9621512, 16940157]; ACOT7 [PMID 1429740, 2365818, 2914958, 3718468, 9153233, 9621512 and 9 more]; ACOT8 [PMID 2365818, 3718468, 9621512]; ACOT9 [PMID 2188967, 2365818, 3718468, 7918575, 9621512, 10745006 and 8 more]; AGPAT1 [PMID 838734, 2365818, 3718468, 9621512]; AGPAT2 [PMID 2365818, 3718468, 9621512]; AGPAT3 [PMID 2365818, 3718468, 9621512]; AGPAT4 [PMID 2365818, 3718468, 9621512]; AGPAT5 [PMID 2365818, 3718468, 9621512]; ALAS1 [PMID 1429740, 1939222, 2095458, 2188967, 2263504, 2365818 and 8 more]; ALAS2 [PMID 1429740, 1939222, 2095458, 2188967, 2263504, 2365818 and 8 more]; AWAT1 [PMID 2365818, 3718468, 9621512]; AWAT2 [PMID 2365818, 3718468, 9621512]; BAAT [PMID 2365818, 3718468, 9621512]; CERS1 [PMID 2365818, 3718468, 9621512, 9872981]; CERS2 [PMID 2365818, 3718468, 9621512, 18165233, 20110363]; CERS3 [PMID 2365818, 3718468, 9621512, 22038835]; CERS4 [PMID 2365818, 3718468, 9621512, 12912983]; CERS5 [PMID 2365818, 3718468, 9621512, 16100120].
BCKDHA catalyses a step that follows the step catalysed by CERS6 [PMID 2365818, 3718468, 9621512, 15823095, 25295788]; CHAT [PMID 2365818, 3718468, 9621512]; CLYBL [PMID 2365818, 3718468, 9621512, 24334609]; COASY [PMID 2365818, 3718468, 9621512, 11923312]; CPT1A [PMID 2365818, 3718468, 9621512, 29425493]; CPT1B [PMID 2365818, 3718468, 9344464, 9621512]; CPT1C [PMID 2365818, 3718468, 9621512]; CPT2 [PMID 1429740, 1528846, 2365818, 2914958, 3718468, 9621512]; CRAT [PMID 1429740, 2365818, 2914958, 3718468, 3759988, 9621512 and 2 more]; CROT [PMID 2365818, 3718468, 9621512, 10486279]; DGAT1 [PMID 2365818, 3718468, 9621512]; DGAT2 [PMID 2365818, 3718468, 9621512]; DLAT [PMID 2198287, 2365818, 3718468, 9621512]; ELOVL1 [PMID 2365818, 3718468, 9621512, 23689133]; ELOVL2 [PMID 2365818, 3718468, 9621512, 12371743]; ELOVL4 [PMID 2365818, 3718468, 9621512, 18329855]; ELOVL5 [PMID 2365818, 3718468, 9621512, 10970790]; ELOVL6 [PMID 2365818, 3718468, 9621512, 11567032]; ELOVL7 [PMID 2365818, 3718468, 9621512, 21959040]; FAR1 [PMID 2365818, 3718468, 9621512, 15220348]; FAR2 [PMID 2365818, 3718468, 9621512]; FASN [PMID 2365818, 3718468, 7567999, 9621512]; GCAT [PMID 1429740, 2263504, 2365818, 2914958, 3718468, 9621512 and 1 more]; GLYAT [PMID 657530, 931988, 1429740, 2188967, 2365818, 2914958 and 12 more]; GLYATL1 [PMID 931988, 2188967, 2365818, 3705620, 3718468, 7802672 and 5 more].
BCKDHA catalyses a step that follows the step catalysed by GLYATL2 [PMID 931988, 2188967, 2365818, 3705620, 3718468, 7802672 and 5 more]; GNPAT [PMID 2365818, 3718468, 9536089, 9621512]; GNPNAT1 [PMID 2365818, 3718468, 9621512]; GPAM [PMID 2365818, 3718468, 9621512]; GPAT2 [PMID 2365818, 3718468, 9621512]; GPAT3 [PMID 2365818, 3718468, 9621512]; GPAT4 [PMID 2365818, 3718468, 9621512]; HGSNAT [PMID 2365818, 3718468, 9621512]; HMGCR [PMID 2365818, 3718468, 9621512, 10698924]; HMGCS1 [PMID 2365818, 3718468, 7913309, 9621512]; HMGCS2 [PMID 1429740, 2188967, 2365818, 2914958, 3718468, 7893153 and 6 more]; KAT2A [PMID 2365818, 3718468, 9621512, 29211711]; LCLAT1 [PMID 2365818, 3718468, 9621512]; LPCAT1 [PMID 2365818, 3718468, 9621512]; LPCAT2 [PMID 2365818, 3718468, 9621512]; LPCAT3 [PMID 2365818, 3718468, 9621512]; LPCAT4 [PMID 2365818, 3718468, 9621512]; LRAT [PMID 2365818, 3718468, 9621512]; MBOAT1 [PMID 2365818, 3718468, 9621512]; MBOAT2 [PMID 2365818, 3718468, 9621512]; MBOAT7 [PMID 2365818, 3718468, 9621512]; MOGAT1 [PMID 2365818, 3718468, 9621512]; MOGAT2 [PMID 2365818, 3718468, 9621512]; MOGAT3 [PMID 2365818, 3718468, 9621512]; NAA20 [PMID 2365818, 3718468, 9621512, 18570629].
BCKDHA catalyses a step that follows the step catalysed by NAA25 [PMID 2365818, 3718468, 9621512, 18570629]; NAGS [PMID 1429740, 2188967, 2365818, 2914958, 3718468, 7126172 and 9 more]; NAT1 [PMID 2365818, 3718468, 9621512]; NAT2 [PMID 2365818, 3718468, 9621512]; NAT8 [PMID 2365818, 3718468, 9621512]; NMT1 [PMID 2365818, 3718468, 9621512]; NMT2 [PMID 2365818, 3718468, 9621512]; SAT1 [PMID 2365818, 3718468, 7873553, 9621512]; SAT2 [PMID 2365818, 3718468, 9621512]; SOAT1 [PMID 2365818, 3718468, 9020103, 9621512, 9857049]; SOAT2 [PMID 2365818, 3718468, 9621512, 9756920]; SPTLC1 [PMID 2365818, 3718468, 9363775, 9621512]; SPTLC2 [PMID 2365818, 3718468, 9363775, 9621512]; SPTLC3 [PMID 2365818, 3718468, 9363775, 9621512]; SPTSSA [PMID 2365818, 3718468, 9363775, 9621512].
BCKDHA catalyses a step that precedes the step catalysed by CLYBL [PMID 3718468, 24334609].